Organism: Saccharomyces cerevisiae S288C
EC: 2.3.1.4
General function: Involved in N-acetyltransferase activity
Specific function: Acetyl-CoA + D-glucosamine 6-phosphate = CoA + N-acetyl-D-glucosamine 6-phosphate

## Pathways
Amino sugar and nucleotide sugar metabolism (PW002413); Amino sugar and nucleotide sugar metabolism (ec00520)

## Reactions
Glucosamine 6-phosphate + Acetyl-CoA => Coenzyme A + hydron + N-acetyl-D-glucosamine 6-phosphate
Acetyl-CoA + Glucosamine 6-phosphate <=> N-acetyl-D-glucosamine 6-phosphate + hydron + Coenzyme A

## Metabolites
Glucosamine 6-phosphate; Coenzyme A; Acetyl-CoA; N-acetyl-D-glucosamine 6-phosphate; hydron

## Gene Ontology
Function: catalytic activity; transferase activity; transferase activity, transferring acyl groups; transferase activity, transferring acyl groups other than amino-acyl groups; acyltransferase activity; acetyltransferase activity; N-acetyltransferase activity
Process: metabolic process

## References
PMID 9867860, PMID 7670463, PMID 17322287, PMID 14562106, PMID 11278591

Protein: Glucosamine 6-phosphate N-acetyltransferase (GNA1, YFL017C, UniProt P43577); also called Phosphoglucosamine acetylase, Phosphoglucosamine transacetylase